Kinetic measurements of one enzymatic reaction
Zea mays: 2,4-dihydroxy-7-methoxy-2H-1,4-benzoxazin-3(4H)-one 2-D-glucosyltransferase (EC 2.4.1.202).
  - forward direction; rate law Michaelis-Menten; recombinant; pH 8.2, 37 °C; kcat/Km(DIBOA) 2.05e+05 M^-1 s^-1, concentration(DIBOA) 5e-05 to 0.0012 M, Km(DIBOA) 6.1e-05 M, concentration(UDP-D-glucose) 0.002 M, kcat 12.5 s^-1
  - forward direction; rate law Michaelis-Menten; recombinant; pH 8.2, 37 °C; kcat 12.5 s^-1, concentration(DIBOA) 5e-05 to 0.0012 M, Km(DIBOA) 0.0013 M, concentration(UDP-D-glucose) 0.002 M, kcat/Km(DIBOA) 6000 M^-1 s^-1
Zea mays: 2,4-dihydroxy-7-methoxy-2H-1,4-benzoxazin-3(4H)-one 2-D-glucosyltransferase (EC 2.4.1.202), BX9 (B4G072). Source: Two glucosyltransferases are involved in detoxification of benzoxazinoids in maize (PMID 11851909).
  - forward direction
  values for wildtype, pH 8.2, 37.0 °C: Km(DIBOA) 6.1e-05 M, Km(DIBOA) 0.0013 M, kcat(DIBOA) 12.5 s^-1, kcat/Km(DIBOA) 2.05e+05 M^-1 s^-1, kcat/Km(DIBOA) 6000 M^-1 s^-1
Zea mays: 2,4-dihydroxy-7-methoxy-2H-1,4-benzoxazin-3(4H)-one 2-D-glucosyltransferase (EC 2.4.1.202), BX9 (B4G072). Source: Hydroxamic Acid glucosyltransferases from maize seedlings (PMID 16666853).
  - forward direction; tissue seedling; rate law Michaelis-Menten; pH 8.2, 37 °C; concentration(UDP-D-glucose) 6.7e-05 to 0.001 M, concentration(unknown compound) 0.1 mg/ml, concentration(DIBOA) 0.00097 M, Km(UDP-D-glucose) 0.00028 M
  - forward direction; tissue seedling; rate law Michaelis-Menten; pH 8.2, 37 °C; concentration(unknown compound) 0.1 mg/ml, concentration(DIBOA) 6.7e-05 to 0.001 M, concentration(UDP-D-glucose) 0.00106 M, Km(DIBOA) 0.000638 M

Reaction: UDP-D-glucose + DIBOA <-> UDP + DIBOA glucoside (SABIO-RK)